Gluconeogenesis in Gillisella ampelina (strain ATCC BAA-846 / DSM 112012 / S4) (Agrobacterium vitis)

Class: Carbohydrate biosynthesis

Member: Phosphoenolpyruvate carboxykinase (ATP), gene pckA (Avi_0042), UniProt B9JXX4, EC 4.1.1.49
  oxaloacetate + ATP = phosphoenolpyruvate + ADP + CO2 [RHEA:18617]
  Cofactors: Mn(2+)
  Location: Cytoplasm
  Evidence for the pathway: by sequence model
Member: Glucose-6-phosphate isomerase, gene pgi (Avi_0534), UniProt B9JQW4, EC 5.3.1.9
  alpha-D-glucose 6-phosphate = beta-D-fructose 6-phosphate [RHEA:11816]
  Location: Cytoplasm
  Evidence for the pathway: by sequence model
